Organism: Homo sapiens

Components:
RBX1 (E3 ubiquitin-protein ligase RBX1, UniProt P62877)
CUL2 (Cullin-2, UniProt Q13617)
ELOC (Elongin-C, UniProt Q15369)
ELOB (Elongin-B, UniProt Q15370)
LRR1 (Leucine-rich repeat protein 1, UniProt Q96L50)

EC: 2.3.2.27
Reactome: R-HSA-8863158
Evidence: biological system reconstruction evidence based on inference from background scientific knowledge used in manual assertion (ECO:0005547); intact:EBI-2659440
References: PMID 27222660, PMID 15601820, PMID 34700328, PMID 22649776

Complex: LRR1-Elongin C-Elongin B E3 ubiquitin ligase complex
Complex Portal accession: CPX-2214
Also called: CRL2(LRR1) complex; CBC(LRR1) complex; ECS (Elongin BC-CUL2/5-SOCS-box protein) LRR1 complex

E3 ubiquitin ligase complex which targets the MCM7 (P33993) subunit of the replicative CMG helicase complex (CPX-4526). Polyubiquitylated CMG is then disassembled leading to replication termination.

Properties: The cullin protein (CUL2) acts as an assembly factor that provides a scaffold for assembly of a RING box-domain protein (RBX1), the adaptor subunits (ELOB and ELOC) and a substrate receptor (LRR1) which in turn recognize specific substrate proteins for ubiquitination.

Gene Ontology: Cul2-RING ubiquitin ligase complex (GO:0031462); ubiquitin protein ligase activity (GO:0061630); negative regulation of DNA-templated DNA replication (GO:2000104)